E3 ubiquitin ligase: FBXL14 (F-box and leucine rich repeat protein 14)
Species: Homo sapiens
Database: UbiBrowser, known E3 ligase substrates
Description: E3 family: F-box

Substrates (5):
- CDCP1 (CUB domain containing protein 1): FBXL14 acts as an novel interaction partner of CDCP1, and facilitates its ubiquitination and proteasomal degradation with an enhanced capacity to suppress CDCP1 protein stability that eventually prevents CDCP1 target genes involved in breast cancer metastasis; PMID 29973690
- DUSP6 (dual specificity phosphatase 6): PMID 24658274
- SNAI1 (snail family transcriptional repressor 1): PMID 24658274
- SNAI2 (snail family transcriptional repressor 2): PMID 24658274
- TWIST1 (twist family bHLH transcription factor 1): PMID 24658274
